Protein: Cd5 (CD5 antigen)
Species: Mus musculus
Database: PhosphoSitePlus regulatory sites
Protein type: Cell surface; Membrane protein, integral
UniProt: P13379

Modified sites with a known effect (3):
- Y452 phosphorylation: ASHVDNEySQPPRNS | function: molecular association, regulation | protein binding: PIK3R1 (effect not reported) | PMID 9079809
- Y464 phosphorylation: RNSHLSAyPALEGAL | function: molecular association, regulation | protein binding: PIK3R1 (effect not reported) | PMID 9079809
- Y486 phosphorylation: DNSSDSDyDLQVAQR | function: molecular association, regulation | protein binding: PIK3R1 (effect not reported) | PMID 9079809
